Contribution of Epithelial and Gut Microbiome Inflammatory Biomarkers to the Improvement of Colorectal Cancer Patients’ Stratification
Contribution of Epithelial and Gut Microbiome Inflammatory Biomarkers to the Improvement of Colorectal Cancer Patients’ Stratification. Elena Ionica, et al. Front Oncol. 2021;11:811486. PMC8859258, F4

Cellular signalling pathway crosstalk induced by IL-1 for sPLA2-IIA expression. IL-1 induce transcription and secretion of sPLA2-IIA through a mechanism involving the MAPK. A few hours after the enzyme secretion, the signalling pathway is followed by the generation of prostanoids. The induction process is time-dependent and generally occurs after an initial lag period of about 8 h. Both IL-1 and TNF-α stimulate gene transcription and stabilize its RNA. In certain cells, such as for example macrophages, the expression sPLA2-IIA is strongly induced by the two cytokines stimulation under lipopolysaccharides (LPS) action. The MAPK cascade is activated in response to several cytokines, in particular TNF-α and IL-1, and is associated with the activation of nuclear transcriptional factor kB (NF-kB) and several serine/treonin kinases. TNF-α and IL-1 initiates the hydrolysis of sphingomyelin from the plasma membrane. The formed ceramide activates a specific protein kinase (CAPK) on which the MAPK cascade initiation relies on. While the MAPK pathway occurs in the cytosol, the processes that initiate it take place inside the plasma membrane.

Candidate Homo sapiens genes, from OCR of the figure and alias matching: PDF, TNF, TRADD, TRAF2
